Reaction: aldehydo-D-glucose (MNXM1364062) [side 1] + an [HPr protein]-Npi-phospho-L-histidine (MNXM162243) [side 2] = aldehydo-D-glucose 6-phosphate (MNXM1364110) [side 2] + an [HPr]-L-histidine (MNXM162244) [side 2]
Mass and charge balanced. Transport between compartments.
Compounds:
- aldehydo-D-glucose (MNXM1364062; chebi:42758), C6H12O6, charge 0, SMILES O=C[C@H](O)[C@@H](O)[C@H](O)[C@H](O)CO
- an [HPr protein]-Npi-phospho-L-histidine (MNXM162243; metacycM:Hpr-pi-phospho-L-histidines), C6H6N3O4P*2, charge -2, SMILES [*]N[C@@H](CC1=CN=CN1P(=O)([O-])[O-])C([*])=O
- aldehydo-D-glucose 6-phosphate (MNXM1364110; chebi:57584), C6H11O9P, charge -2, SMILES O=C[C@H](O)[C@@H](O)[C@H](O)[C@H](O)COP(=O)([O-])[O-]
- an [HPr]-L-histidine (MNXM162244; metacycM:Hpr-Histidine), C6H7N3O*2, charge 0, SMILES [*]N[C@@H](CC1=CNC=N1)C([*])=O

The same reaction in each source database:
- MetaCyc: an [HPr protein]-Npi-phospho-L-histidine [inside] + D-glucose [outside] => D-glucose 6-phosphate [inside] + an [HPr]-L-histidine [inside]
- MetaCyc: an [HPr protein]-Npi-phospho-L-histidine [inside] + aldehydo-D-glucose [outside] => aldehydo-D-glucose 6-phosphate [inside] + an [HPr]-L-histidine [inside]

Names: protein-N(pi)-phosphohistidine--D-glucose phosphotransferase
EC numbers: 2.7.1.199 (protein-N(pi)-phosphohistidine--D-glucose phosphotransferase)
Source identifiers: MetaCyc RXN-15083, MetaCyc RXN-15143
MetaNetX MNXR119130
